STYK1 (STY kinase 1)
Homo sapiens, PhosphoSitePlus kinase-substrate dataset

Notation: residue and position, then seven residues on each side, with modifiable residues in lower case

Substrates (1):
- BECN1 (beclin 1): S93 ARMMstEsANsFTLI (in vivo); S90 IPPARMMstEsANsF (in vivo)
